# Basal body;Primary cilium;Primary cilium tip
Organism: Homo sapiens
Source: HPA subcellular, additional location

Members (2):
MAPK3, MYOF